Pathway figure: Adiponectin and a schematic representation of adiponectin-induced signaling pathways
Paper: Role of Leptin and Adiponectin in Carcinogenesis. Agnes Bocian-Jastrzębska, et al. Cancers (Basel). 2023 Sep;15(17). PMC10486522, F2
Candidate Homo sapiens genes, from OCR of the figure and alias matching: IRS1, IRS2, SOCS3, STAT3, APPL1, APPL2, SIRT1, MTOR

Caption: Adiponectin and a schematic representation of adiponectin-induced signaling pathways. The binding of adiponectin to its receptor leads to the recruitment of APPL1 and APPL2, thereby activating a number of downstream signaling pathways. Adiponectin effects are mostly mediated via the AMPK and PPARα pathways. Stimulation of AMPK results in activation of SIRT1, essential in adiponectin’s regulation of glucose and lipid homeostasis, as well as enhanced eNOS activity, through which adiponectin interacts with endothelial cells. Moreover, activation of AMPK suppresses PI3K, mTOR and IKK/NF-κB signaling, exerting a cytoprotective effect of adiponectin. Adiponectin binding to AdipoRs, independently of AMPK, stimulates ceramidase activity and enhances ceramide catabolism and the formation of its metabolite—S1P, which is involved in angiogenesis. Activation of IRS1/2 by adiponectin causes increased PI3K/Akt/mTOR signaling, controlling cell survival, growth and apoptosis. Adiponectin signaling also activates other downstream intracellular signaling cascades through PKA, JNK and p38MAPK. Via SOCS3, adiponectin inhibits STAT3 activation, which increases proliferation, survival and invasion of cancer cells and suppresses anti-tumor immunity. ACC, acetyl-CoA carboxylase; AdipoR, adiponectin receptor; Akt, protein kinase B; AMPK, 5′-AMP-activated protein kinase; APPL1, adaptor protein containing a pleckstrin homology domain 1 protein; APPL2, adaptor protein containing a pleckstrin homology domain 2 protein; eNOS, endothelial nitric oxide synthase; IKK, IκB kinase; IRS, insulin receptor substrates; JNK, -Jun N-terminal kinase; MAPK, mitogen activated protein kinase; mTOR, the mammalian target of rapamycin; NF-κB, nuclear factor-κB; PI3K, phosphatidylinositol 3-kinase; PPARα, peroxisome proliferator-activated receptor gamma; S1P, sphingosine-1-phosphate; SIRT1, sirtuin 1; SOCS3, suppressors of cytokine signaling 3; STAT3, activator of transcription 3. Black arrows indicate activation of target protein, whereas small perpendicular red lines at the ends of the red lines indicate inhibitory effects. The figure was created by mindthegraph.com (accessed on 6 March 2023)
